Reaction: nitrite (MNXM107) + a reduced two electron carrier (MNXM36) = hydroxylamine (MNXM730229) + Acceptor (MNXM8975) + H2O (WATER)
Not balanced or not checked.
Compounds:
- nitrite (MNXM107; chebi:16301), NO2, charge -1, SMILES O=N[O-]
- a reduced two electron carrier (MNXM36; metacycM:Donor-H2), H4*, charge 0, SMILES [H][*]([H])([H])[H]
- hydroxylamine (MNXM730229; chebi:15429), H3NO, charge 0, SMILES [H]ON([H])[H]
- Acceptor (MNXM8975; keggC:C00028)
- H2O (WATER; mnx:WATER), H2O, charge 0, SMILES [H]O[H]

The same reaction in each source database:
- ModelSEED: 3 H+ + Nitrite + Donor-H2 = H2O + Hydroxylamine + Acceptor

Names: RXN-3462.c

Source identifiers: ModelSEED rxn23852
MetaNetX MNXR176776
